A KEGG ortholog group

The ortholog described above: putative membrane protein
KEGG ortholog K08989

[Genes in model organisms]
* Escherichia coli K-12 MG1655: yjfL
* Bacillus subtilis subsp. subtilis 168: yshE
